A compound

[Properties]
* Formula: C26H47O9P(C5H8)n

[Reactions]
* UDP-glucose + Dolichyl phosphate <=> UDP + this compound (R01005, EC 2.4.1.117)
* this compound + H2O <=> Dolichyl phosphate + D-Glucose (R01006, EC 3.1.4.48)

[Pathways]
* N-Glycan biosynthesis (map00510)
* Metabolic pathways (map01100)

[Modules]
* N-glycan precursor biosynthesis (M00055)

[Networks]
* N-Glycan biosynthesis (nt06015)

[Classification]
* Lipids > PR  Prenol lipids > PR03 Polyprenols > PR0308 Dolichol monophosphates

Name of this compound: Dolichyl beta-D-glucosyl phosphate
KEGG compound C01246

[Comment]
* Same as: G10618

[Cross-references]
* PubChem: 4467
* ChEBI: 15812 172697
* LIPIDMAPS: LMPR03080014
